Polycomb group RING finger protein 1 (gene PCGF1, UniProt Q2YDF9, BMDBP01877)

Organism: Bos taurus
Type: enzyme
General function: Transcription
Specific function: Component of the Polycomb group (PcG) multiprotein BCOR complex, a complex required to maintain the transcriptionally repressive state of some genes, such as BCL6 and the cyclin-dependent kinase inhibitor, CDKN1A. Transcriptional repressor that may be targeted to the DNA by BCL6; this transcription repressor activity may be related to PKC signaling pathway. Represses CDKN1A expression by binding to its promoter, and this repression is dependent on the retinoic acid response element (RARE element). Promotes cell cycle progression and enhances cell proliferation as well. May have a positive role in tumor cell growth by down-regulating CDKN1A. Component of a Polycomb group (PcG) multiprotein PRC1-like complex, a complex class required to maintain the transcriptionally repressive state of many genes, including Hox genes, throughout development. PcG PRC1 complex acts via chromatin remodeling and modification of histones; it mediates monoubiquitination of histone H2A 'Lys-119', rendering chromatin heritably changed in its expressibility. Within the PRC1-like complex, regulates RNF2 ubiquitin ligase activity. Regulates the expression of DPPA4 and NANOG in the NT2 embryonic carcinoma cells.

Associated metabolites
Retinoic acid; 9-cis-Retinoic acid; Retinoyl b-glucuronide; 13-cis-Retinoic acid